Organism: Mus musculus

Receptors in cell-cell communication lists:
1. Adgre5 (Adhesion G protein-coupled receptor E5): listed by ConnectomeDB2025; inferred from the human pair; PMID 15576472
2. Cd151 (CD151 antigen): listed by NicheNet v1; predicted
3. Cd36 (Platelet glycoprotein 4): listed by NicheNet v1; predicted
4. Cd46 (Membrane cofactor protein): listed by NicheNet v1; predicted
5. Cd47 (Leukocyte surface antigen CD47): listed by NicheNet v1; predicted
6. Cdh17 (Cadherin-17): listed by NicheNet v1; predicted
7. Csf2rb (Cytokine receptor common subunit beta): listed by NicheNet v1; predicted
8. Dab2 (Disabled homolog 2): listed by NicheNet v1; predicted
9. Dag1 (Dystroglycan 1): listed by NicheNet v1; predicted
10. Eng (Endoglin): listed by NicheNet v1; predicted
11. Epha2 (Ephrin type-A receptor 2): listed by NicheNet v1; predicted
12. Fat1: listed by NicheNet v1; predicted
13. Flt4 (Vascular endothelial growth factor receptor 3): listed by NicheNet v1; predicted
14. Fzd6 (Frizzled-6): listed by NicheNet v1; predicted
15. Igf1r (Insulin-like growth factor 1 receptor): listed by NicheNet v1; predicted
16. Igf2r (Cation-independent mannose-6-phosphate receptor): listed by NicheNet v1; predicted
17. Itga1 (Integrin alpha-1): listed by NicheNet v1; predicted
18. Itga10: listed by NicheNet v1; predicted
19. Itga11 (Integrin alpha-11): listed by NicheNet v1; predicted
20. Itga2 (Integrin alpha-2): listed by NicheNet v1; predicted
21. Itga3 (Integrin alpha-3): listed by NicheNet v1; predicted
22. Itga4 (Integrin alpha-4): listed by NicheNet v1; predicted
23. Itga5 (Integrin alpha-5): listed by NicheNet v1; predicted
24. Itga6 (Integrin alpha-6): listed by NicheNet v1; predicted
25. Itga7 (Integrin alpha-7): listed by NicheNet v1; predicted
26. Itga8 (Integrin alpha-8): listed by NicheNet v1; predicted
27. Itga9 (Integrin alpha-9): listed by NicheNet v1; predicted
28. Itgav (Integrin alpha-V): listed by NicheNet v1; predicted
29. Itgax (Integrin alpha-X): listed by NicheNet v1; predicted
30. Itgb3 (Integrin beta-3): listed by NicheNet v1; predicted
31. Jam2 (Junctional adhesion molecule B): listed by NicheNet v1; predicted
32. Jam3 (Junctional adhesion molecule C): listed by NicheNet v1; predicted
33. L1cam (Neural cell adhesion molecule L1): listed by NicheNet v1; predicted
34. Ncstn (Nicastrin): listed by NicheNet v1; predicted
35. Ntrk1 (High affinity nerve growth factor receptor): listed by NicheNet v1; predicted
36. Pdgfrb (Platelet-derived growth factor receptor beta): listed by NicheNet v1; predicted
37. Plaur (Urokinase plasminogen activator surface receptor): listed by NicheNet v1; predicted
38. Ptch1 (Protein patched homolog 1): listed by NicheNet v1; predicted
39. Ptch2 (Protein patched homolog 2): listed by NicheNet v1; predicted
40. Ptk2b (Protein-tyrosine kinase 2-beta): listed by NicheNet v1; predicted
41. Rack1 (Small ribosomal subunit protein RACK1): listed by NicheNet v1; predicted
42. Sdc1 (Syndecan-1): listed by NicheNet v1; predicted
43. Slc1a5 (Neutral amino acid transporter B(0)): listed by NicheNet v1; predicted
44. Vcam1 (Vascular cell adhesion protein 1): listed by NicheNet v1; most lists have ligand and receptor the other way round
45. Vtn (Vitronectin): listed by NicheNet v1; most lists have ligand and receptor the other way round; predicted

Ligand: Itgb1
Protein name: Integrin beta-1